alpha-tomatine biosynthesis (MetaCyc pathway; reactions matched in BKMS-react)

-  (EC 1.14.11): 22,26-Dihydroxycholesterol + 2-Oxoglutarate + Oxygen <=> 16alpha,22,26-Trihydroxycholesterol + Succinate + CO2
   note: natural substrates
   ids: MetaCyc RXN18C3-236
-  (EC 2.4.1): UDP-alpha-D-glucose + tomatidine galactoside = gamma-tomatine + UDP + H+
   note: natural substrates
   ids: MetaCyc RXN18C3-10
-  (EC 2.4.1): UDP-alpha-D-glucose + gamma-tomatine = beta1-tomatine + UDP + H+
   note: natural substrates
   ids: MetaCyc RXN18C3-11
-  (EC 2.4.2): beta1-tomatine + UDP-alpha-D-xylose = alpha-tomatine + UDP + H+
   note: natural substrates
   ids: MetaCyc RXN18C3-12
-  (EC 1.14.14): cholesterol + reduced [NADPH-hemoprotein reductase] + dioxygen = (22R)-hydroxycholesterol + oxidized [NADPH-hemoprotein reductase] + H2O
   note: natural substrates, generic, protein
   ids: MetaCyc RXN18C3-235
-  (EC 1.14.13): (22R)-hydroxycholesterol + dioxygen + reduced [NADPH-hemoprotein reductase] = 22,26-dihydroxycholesterol + H2O + oxidized [NADPH-hemoprotein reductase]
   note: natural substrates, generic, protein
   ids: MetaCyc RXN18C3-3
-  (EC 1.14.19): furostanol-26-alcohol + dioxygen + reduced [NADPH-hemoprotein reductase] = furostanol-26-aldehyde + H2O + oxidized [NADPH-hemoprotein reductase]
   note: natural substrates, generic, protein
   ids: MetaCyc RXN18C3-5
- no enzyme assigned: 16alpha,22,26-trihydroxycholesterol + oxidized electron carrier = furostanol-26-alcohol + reduced two electron carrier
   note: natural substrates, generic
   ids: MetaCyc RXN18C3-237
-  (EC 2.6.1): furostanol-26-aldehyde + aminated amino group donor = 26-amino-furostanol + deaminated amino group donor
   note: natural substrates, generic
   ids: MetaCyc RXN18C3-6
- no enzyme assigned: tomatidine + NADP+ = tomatid-3-one + NADPH + H+
   note: natural substrates
   ids: MetaCyc RXN18C3-8
-  (EC 2.4.1): tomatidine + UDP-alpha-D-galactose = tomatidine galactoside + UDP + H+
   note: natural substrates
   ids: MetaCyc RXN18C3-9
- no enzyme assigned: 26-amino-furostanol = dehydrotomatidine + H2O + H+
   note: natural substrates
   ids: MetaCyc RXN-21391
- no enzyme assigned: tomatid-3-one + NADP+ = tomatid-4-en-3-one + NADPH + H+
   note: natural substrates
   ids: MetaCyc RXN-20583
- no enzyme assigned: dehydrotomatidine + NADP+ = tomatid-4-en-3-one + NADPH + H+
   note: natural substrates
   ids: MetaCyc RXN-20584
Gene names in square brackets are Swiss-Prot proteins with that EC number.